MIR654 (Homo sapiens): relations recorded in Comparative Toxicogenomics Database
Pathway Commons computed the links between genes from records about chemicals. Many just mean that two genes share a chemical or a treatment in the cited papers.

MIR654 has its expression controlled by TP73 [PMID 21245298].
MIR654 is affected by 17beta-estradiol [PMID 24877718]; PhIP [PMID 24877718]; Silver [PMID 24974767]; benzo[a]pyrene [PMID 27901495]; cadmium dichloride [PMID 20145152]; crocidolite asbestos [PMID 32311379]; hydrogen peroxide [PMID 26339600]; methylisothiazolinone [PMID 31629900]; sirolimus; sodium arsenite [PMID 28972549]; valproic acid [PMID 29154799].